Text mining of the figure suggests these Homo sapiens genes: GRIN3B, GRIN1, GRIN2A, GRM5, PLCG1, GRIN3A, CNR1, PLCG2, PLCB1, PLCD3, PLCE1, PLCZ1, PLCB4, PLCD1, GRIN2D, GRIN2B, PLCB2, GRIN2C, PLCD4, PLCB3

Caption: (A) It has been proposed in L5 of visual cortex () that postsynaptic action potentials trigger the release of endocannabinoids in a mechanism similar to short-term depression caused during depolarization-induced suppression of inhibition. When presynaptic activity follows this cannabinoid release in a short time window, it coincidently activates preNMDARs and presynaptic CB1 receptors to trigger LTD induction. Reproduced with permission from . (B) Schematic for a possible postsynaptic coincidence detector for CB1-mediated tLTD. Black, pathway for mGluR-dependent cannabinoid synthesis. Red, pathway for VSCC- and calcium-dependent cannabinoid synthesis. Purple, potential synergistic pathways that increase cannabinoid production in response to appropriately timed pre- and postsynaptic spikes. Presynaptic NMDARs play a modulatory role in LTD in this hypothesis. Schematic based on data in .
Paper: Presynaptic NMDA Receptors: Newly Appreciated Roles in Cortical Synaptic Function and Plasticity. Rebekah Corlew, et al. Neuroscientist. ;14(6):609-625. PMC2721473, F6
Pathway figure: Presynaptic NMDA Receptors: Newly Appreciated Roles in Cortical Synaptic Function and Plasticity
